Curated chemical-gene interactions, Comparative Toxicogenomics Database
Organism: Oncorhynchus mykiss

The compound results in increased expression of mRNA:
- PRLR, THRB (PMID 20488257)

Compound: copper(II) nitrate (MeSH C516433)
